Reaction: excited coelenteramide h + CO2 = coelenterazine h + O2
Mass and charge balanced.
Compounds:
- excited coelenteramide h (MNXM1107229; chebi:17959), C25H21N3O2, charge 0, SMILES O=C(CC1=CC=CC=C1)NC1=NC=C(C2=CC=C(O)C=C2)N=C1CC1=CC=CC=C1
- CO2 (MNXM13; chebi:16526), CO2, charge 0, SMILES O=C=O
- coelenterazine h (MNXM2155; chebi:16531), C26H21N3O2, charge 0, SMILES O=C1C(CC2=CC=CC=C2)=NC2=C(CC3=CC=CC=C3)NC(C3=CC=C(O)C=C3)=CN12
- O2 (MNXM735438; chebi:15379), O2, charge 0, SMILES O=O

The same reaction in each source database:
- KEGG: Renilla luciferin + Oxygen <=> Oxidized Renilla luciferin + CO2

Names: coelenterazine h:oxygen 2-oxidoreductase (decarboxylating); Renilla-type luciferase
EC numbers: 1.13.12.5 (Renilla-type luciferase)
Source identifiers: KEGG R03137
MetaNetX MNXR148035
